A KEGG ortholog group

Pathways:
* MAPK signaling pathway - yeast (map04011)
* Cell cycle - yeast (map04111)
* Meiosis - yeast (map04113)

This ortholog is G2/mitotic-specific cyclin 1.
KEGG ortholog K02220
Symbol: CLB1

Genes in model organisms:
* Saccharomyces cerevisiae (budding yeast): CLB1

Cross-references:
* COG: COG5024

References:
* Tzeng YW et al. Functions of the mitotic B-type cyclins CLB1, CLB2, and CLB3 at mitotic exit antagonized by the CDC14 phosphatase. Fungal Genet Biol 48:966-78 (2011) doi:10.1016/j.fgb.2011.07.001
